MNXR151167: carboxylesterase

Reaction: Carboxylic ester + H2O = Alcohol + Fatty acid
Not balanced or not checked.
Compounds:
- Carboxylic ester (MNXM1107663; sabiorkM:2411), CO2*2, charge 0, SMILES [*]OC([*])=O
- H2O (WATER; mnx:WATER), H2O, charge 0, SMILES [H]O[H]
- Alcohol (MNXM730840; sabiorkM:1403), HO*, charge 0, SMILES [*]O[H]
- Fatty acid (MNXM739606; keggC:C00162), CHO2*, charge 0, SMILES [*]C(=O)O
EC numbers: 3.1.1.1 (carboxylesterase)

The same reaction in each source database:
- SABIO-RK 1018: H2O + Carboxylic ester = Alcohol + Carboxylate
